Organism: Geotalea daltonii (strain DSM 22248 / JCM 15807 / FRC-32) (Geobacter daltonii)

Sub-pathway: O-acetyl-L-homoserine from L-homoserine
Step 1 of 1: Homoserine O-acetyltransferase, gene metXA (Geob_1391), UniProt B9M4M5, EC 2.3.1.31
  L-homoserine + acetyl-CoA = O-acetyl-L-homoserine + CoA [RHEA:13701]
  Location: Cytoplasm
  Function: Transfers an acetyl group from acetyl-CoA to L-homoserine, forming acetyl-L-homoserine.
  Evidence for the pathway: by sequence model

Pathway: L-methionine biosynthesis via de novo pathway (amino-acid biosynthesis) in Geotalea daltonii (strain DSM 22248 / JCM 15807 / FRC-32) (Geobacter daltonii).
